A KEGG ortholog group

[Functional classification]
  KEGG Orthology (KO) > Not Included in Pathway or Brite > Unclassified: signaling and cellular processes > Signaling proteins

The ortholog described above: amyloid-like protein 1
KEGG ortholog K05639
Symbol: APLP1

[Genes in model organisms]
  Homo sapiens (human): APLP1
  Mus musculus (house mouse): Aplp1
  Rattus norvegicus (rat): Aplp1
  Danio rerio (zebrafish): aplp1

[References]
  Kim TW et al. Selective localization of amyloid precursor-like protein 1 in the cerebral cortex postsynaptic density. Brain Res Mol Brain Res 32:36-44 (1995) PMID:7494461
